# Ocaratuzumab (USAN/INN)
KEGG drug D10482

[Properties]
Formula: C6464H10016N1712O2010S44
Exact mass: 145192.1877
Mol weight: 145281.90
Type: Monoclonal antibody

[Efficacy]
Antineoplastic, Anti-CD20 antibody

[Targets]
CD20

[Classification]
Target-based classification of drugs > Cell surface molecules and ligands > Other cell surface molecules > CD molecules > CD20

[Cross-references]
CAS: 1169956-08-4
PubChem: 172232575
